Automatic matches of the figure's words to Homo sapiens gene names (unchecked): CEACAM6, AHR, FOXP3, HDAC1, HDAC5, ATG16L1, ATG5, HDAC3, METTL14, NLRP3

Caption: Epigenetic modifications induced by gut microbiota promote inflammatory bowel disease (IBD). Gut microbial dysbiosis is a co-evolving hallmark of IBD, characterized by decreasing microbial diversity. Gut microbiota can regulate DNA methylation (a), histone modification (b), lncRNAs (c), miRNAs (d), N6-methyladensine (m6A) (e), in turn, alterations in epigenetic modifications can reshape the composition of the gut microbiota or influence the colonization of specific bacteria. These interactions exacerbate gut inflammation by promoting type 1/17 T helper (Th1/17) cell immune responses, influencing macrophage polarization states, or inhibiting autophagy. Red upward arrow indicates an increase in gene expression level, while blue downward arrow indicates a decrease in gene expression level. AIEC, adherent-invasive Escherichia coli; B. Longum, Bifidobacterium longum; B. thetaiotaomicron, bacteroides thetaiotaomicron; ETBF, Enterotoxigenic bacteroides fragilis; AhR, aryl hydrocarbon receptor; C/EBPβ, CCAAT/enhancer binding protein β; H3K4me3, histone 3 at lysine 27 (H3K4) trimethylation; H3K9ac, histone 3 at lysine 9 (H3K9) acetylation; H3K18lac, histone 3 at lysine 18 (H3K18) lactylation; HDAC1/3/5, histone deacetylase1/3/5; IMD pathway, immunodeficiency pathway; lncLy6C, lncRNA lncLy6C; NF-κB, nuclear factor-kappa B; treg, regulatory T cell; Th1/17, T helper 1/17 cell
Paper: Implications of gut microbiota-mediated epigenetic modifications in intestinal diseases. Qihong Zhang, et al. Gut Microbes. 2025 Jun 4;17(1). PMC12143691, F2
Pathway figure: Epigenetic modifications induced by gut microbiota promote inflammatory bowel disease (IBD)
